The regulatory network between ATF4 and lncRNAs in the digestive system
The bidirectional regulatory network between ATF4 and lncRNAs in systemic diseases. Dongdong Wu, et al. Front Oncol. 2025;15(NA). PMC12328141, F1

Schematic overview of the regulatory network between ATF4 and lncRNAs in the digestive system. (a) Downstream lncRNAs regulated by ATF4. ATF4 activates multiple stress-responsive lncRNAs under various pathological conditions. These include GIMA (promotes HCC survival), LINC01564 (activates PHGDH and metabolic reprogramming), GOLGA2P10 (via PERK/eIF2α/ATF4/CHOP axis, inhibits apoptosis), HITTERS (enhances ER stress resistance), ZFAS1 (confers sorafenib resistance), and LNC_003307 (inflammatory liver injury via PERK/eIF2α/ATF4 axis). (b) Upstream lncRNAs that regulate ATF4 expression. MEG3 and Gm10768 act as competing endogenous RNAs (ceRNAs) to sponge miR-214, thereby increasing ATF4 expression and promoting gluconeogenesis. HULC derepresses ATF4, promoting ferroptosis and inhibiting HCC proliferation. BC200 upregulates ATF4 to enhance invasion and migration. MALAT1 enhances ATF4 activity through the unfolded protein response (UPR) pathway

Candidate Homo sapiens genes, from OCR of the figure and alias matching: ATF4, LINC01564, PHGDH, EIF2A, GOLGA2P10, ZFAS1, MEG3, HULC, MALAT1
